Organism: Rattus norvegicus
Source: miRTarBase
Content: experimentally tested microRNA to target interactions; genes are those of the organism named

Repressed targets with strong evidence (2):
- Zeb2 (zinc finger E-box binding homeobox 2): immunohistochemistry, Microarray, qRT-PCR, Western blot; PMID 19167416
- Zeb1 (zinc finger E-box binding homeobox 1): immunohistochemistry, Microarray, qRT-PCR, Western blot; PMID 32691634, 19167416, 31734859

microRNA: hsa-miR-200a-3p
